Automatic matches of the figure's words to Homo sapiens gene names (unchecked): TLR3, TBK1, IRF3

Caption: Effects of AMI (92 mg/ml) on the mechanism of Raw264.7 cells infected with influenza virus.
Paper: Astragalus Membranaceus Treatment Protects Raw264.7 Cells from Influenza Virus by Regulating G1 Phase and the TLR3-Mediated Signaling Pathway. Yuxi Liang, et al. Evid Based Complement Alternat Med. 2019;2019:2971604. PMC6955127, Figure 6
Pathway figure: Effects of AMI (92 mg/ml) on the mechanism of Raw264.7 cells infected with influenza virus
